# Ace, angiotensin I converting enzyme (Rattus norvegicus)

Lipid-related gene in the LIPID MAPS Proteome Database (LMP012399). Gene ID 24310. UniProt P47820.

Synonyms: Dcp1; StsRR92;
Map Location: 10q32.1
EC Number: 3.2.1.-
Summary: catalyzes the conversion of angiotensin I to angiotensin II; plays a role in regulation of blood pressure [RGD, Feb 2006]
KEGG pathways: Chagas disease (American trypanosomiasis); Hypertrophic cardiomyopathy (HCM); Renin-angiotensin system
GO function: carboxypeptidase activity (IEA); drug binding (IPI); metal ion binding (IEA); metallopeptidase activity (IDA); peptide binding (IDA); peptidyl-dipeptidase activity (IDA)
GO process: aging (IEP); angiogenesis involved in coronary vascular morphogenesis (IMP); bradykinin catabolic process (IDA); brain development (IEP); cellular response to glucose stimulus (IEP); eating behavior (IMP); female pregnancy (IEP); kidney development (IEP); lung alveolus development (IMP); lung development (IEP); male gonad development (IEP); negative regulation of calcium ion import (IMP); organ regeneration (IMP); peptide catabolic process (IDA); peptide metabolic process (IMP); positive regulation of apoptotic process (IMP); positive regulation of inflammatory response (IMP); positive regulation of neurogenesis (IMP); positive regulation of systemic arterial blood pressure (IMP); proteolysis (IDA); regulation of blood pressure (IDA); regulation of smooth muscle cell migration (IDA); response to dexamethasone (IEP); response to drug (IEP); response to hypoxia (IEP); response to laminar fluid shear stress (IEP); response to lipopolysaccharide (IMP); response to nutrient levels (IEP); response to thyroid hormone (IEP); sensory perception of pain (IMP); vasoconstriction (IMP)
GO component: basal plasma membrane (IDA); brush border membrane (IDA); cytoplasm (IEA); extracellular space (IDA); integral component of membrane (IEA); plasma membrane (IDA); vesicle (IDA)
Domains: Peptidase_M2